Ortholog: WD repeat-containing protein 1 (actin-interacting protein 1)
KEGG ortholog K24736
Symbol: WDR1, AIP1

Diseases:
Periodic fever, immunodeficiency, and thrombocytopenia syndrome (H02589)

Functional classification:
KEGG Orthology (KO) > Brite Hierarchies > Protein families: signaling and cellular processes > Domain-containing proteins not elsewhere classified
Domain-containing proteins not elsewhere classified > Other domain-containing proteins > WD40 repeat (WDR) domain-containing proteins

Genes in model organisms:
Homo sapiens (human): WDR1
Mus musculus (house mouse): Wdr1
Drosophila melanogaster (fruit fly): flr
Caenorhabditis elegans (nematode): unc-78, aipl-1
Saccharomyces cerevisiae (budding yeast): AIP1
Arabidopsis thaliana (thale cress): AT2G01330, AT3G18060
Rattus norvegicus (rat): Wdr1
Danio rerio (zebrafish): wdr1
Schizosaccharomyces pombe (fission yeast): aip1
Oryza sativa japonica (Japanese rice): 4326007

Cross-references:
COG: COG2319

References:
Adler HJ et al. A gene upregulated in the acoustically damaged chick basilar papilla encodes a novel WD40 repeat protein. Genomics 56:59-69 (1999) doi:10.1006/geno.1998.5672
